Pathway: peptidoglycan recycling
Organism: Xylella fastidiosa (strain M23)

Class: Cell wall biogenesis

Member: Beta-hexosaminidase, gene nagZ (XfasM23_1468), UniProt B2I6G9, EC 3.2.1.52
  Hydrolysis of terminal non-reducing N-acetyl-D-hexosamine residues in N-acetyl-beta-D-hexosaminides.
  Location: Cytoplasm
  Function: Plays a role in peptidoglycan recycling by cleaving the terminal beta-1,4-linked N-acetylglucosamine (GlcNAc) from peptide-linked peptidoglycan fragments, giving rise to free GlcNAc, anhydro-N-acetylmuramic acid and anhydro-N-acetylmuramic acid-linked peptides.
  Evidence for the pathway: by sequence model
